alpha-2-macroglobulin
KEGG ortholog K06894
Symbol: yfhM

Functional classification:
KEGG Orthology (KO) > Brite Hierarchies > Protein families: metabolism > Peptidases and inhibitors
Peptidases and inhibitors > Peptidase inhibitors > Family I39: alpha2M family

Genes in model organisms:
Escherichia coli K-12 MG1655: yfhM
Pseudomonas aeruginosa PAO1: PA4489

Cross-references:
COG: COG2373

References:
Doan N and Gettins PG. alpha-Macroglobulins are present in some gram-negative bacteria: characterization of the alpha2-macroglobulin from Escherichia coli. J Biol Chem 283:28747-56 (2008) doi:10.1074/jbc.M803127200
